Candidate Drosophila melanogaster genes, from OCR of the figure and alias matching: InR, trio, dock, Pak, msn, bif, SCAR

Caption: Models for the action of the Nck/Dock signaling pathways in R-cell growth cones. During R-cell axon guidance and growth-cone expansion, Pak is activated by the combined action of an InR-Dock-linked signal and a Trio-Rac-linked signal, thus allowing Pak to modulate cytoskeletal changes. Dock may also link the guidance signal to the actin cytoskeleton via the Sra-1-Kette-SCAR pathway. During R1-R6 targeting, a Dock-linked stop signal activates Msn, which in turn phosphorylates Bif. Bif then restructures the actin cytoskeleton.
Paper: Dissecting Nck/Dock Signaling Pathways in Drosophila Visual System. Yong Rao. Int J Biol Sci. 2005;1(2):80-86. PMC1142215, F2
Pathway figure: Models for the action of the Nck/Dock signaling pathways in R-cell growth cones
